Pathway: AMP biosynthesis via de novo pathway
Organism: Francisella tularensis subsp. mediasiatica (strain FSC147)

Class: Purine metabolism

Sub-pathway: AMP from IMP
Step 1 of 2: Adenylosuccinate synthetase, gene purA (FTM_1639), UniProt B2SE78, EC 6.3.4.4
  IMP + L-aspartate + GTP = N(6)-(1,2-dicarboxyethyl)-AMP + GDP + phosphate + 2 H(+) [RHEA:15753]
  Cofactors: Mg(2+)
  Location: Cytoplasm
  Function: Plays an important role in the de novo pathway of purine nucleotide biosynthesis. Catalyzes the first committed step in the biosynthesis of AMP from IMP.
  Evidence for the pathway: by sequence model
